Pathway: UDP-N-acetyl-alpha-D-glucosamine biosynthesis
Organism: Clostridium perfringens (strain ATCC 13124 / DSM 756 / JCM 1290 / NCIMB 6125 / NCTC 8237 / Type A)

Class: Nucleotide-sugar biosynthesis

Sub-pathway: N-acetyl-alpha-D-glucosamine 1-phosphate from alpha-D-glucosamine 6-phosphate (route II)
Step 2 of 2: Bifunctional protein GlmU, gene glmU (CPF_2813), UniProt Q0TMG3, EC 2.7.7.23, 2.3.1.157
  alpha-D-glucosamine 1-phosphate + acetyl-CoA = N-acetyl-alpha-D-glucosamine 1-phosphate + CoA + H(+) [RHEA:13725]
  N-acetyl-alpha-D-glucosamine 1-phosphate + UTP + H(+) = UDP-N-acetyl-alpha-D-glucosamine + diphosphate [RHEA:13509]
  Cofactors: Mg(2+)
  Location: Cytoplasm
  Evidence for the pathway: by sequence model

Sub-pathway: UDP-N-acetyl-alpha-D-glucosamine from N-acetyl-alpha-D-glucosamine 1-phosphate
Step 1 of 1: Bifunctional protein GlmU, gene glmU (CPF_2813), UniProt Q0TMG3, EC 2.7.7.23, 2.3.1.157
  alpha-D-glucosamine 1-phosphate + acetyl-CoA = N-acetyl-alpha-D-glucosamine 1-phosphate + CoA + H(+) [RHEA:13725]
  N-acetyl-alpha-D-glucosamine 1-phosphate + UTP + H(+) = UDP-N-acetyl-alpha-D-glucosamine + diphosphate [RHEA:13509]
  Cofactors: Mg(2+)
  Location: Cytoplasm
  Function: Catalyzes the last two sequential reactions in the de novo biosynthetic pathway for UDP-N-acetylglucosamine (UDP-GlcNAc). The C-terminal domain catalyzes the transfer of acetyl group from acetyl coenzyme A to glucosamine-1-phosphate (GlcN-1-P) to produce N-acetylglucosamine-1-phosphate (GlcNAc-1-P), which is converted into UDP-GlcNAc by the transfer of uridine 5-monophosphate (from uridine 5-triphosphate), a reaction catalyzed by the N-terminal domain.
  Evidence for the pathway: by sequence model
